2,2',3,5',6-pentachlorobiphenyl
Rattus norvegicus, Comparative Toxicogenomics Database, MeSH C032904

2,2',3,5',6-pentachlorobiphenyl results in increased expression of mRNA:
- Cat, Slc18a2, Sod1, Sod2, Th (PMID 29233657)
- Rest (PMID 26307266)
- Wnt2 (PMID 22534176)

2,2',3,5',6-pentachlorobiphenyl results in decreased expression of mRNA:
- Gpx1 (PMID 29233657)

2,2',3,5',6-pentachlorobiphenyl results in decreased expression of protein modified form:
- Jun (PMID 26307266)

2,2',3,5',6-pentachlorobiphenyl results in increased phosphorylation of protein:
- Mtor (PMID 30132043)

2,2',3,5',6-pentachlorobiphenyl results in increased expression of protein:
- Rest (PMID 26307266)

Interactions in context:
- [2,5,2',5'-tetrachlorobiphenyl co-treated with 2,2',3,5',6-pentachlorobiphenyl co-treated with 2,4,5,2',5'-pentachlorobiphenyl co-treated with 2,3,3',4',6-pentachlorobiphenyl co-treated with 2,3',4,4',5-pentachlorobiphenyl co-treated with 2,2',3',4,4',5-hexachlorobiphenyl co-treated with 2,4,5,2',4',5'-hexachlorobiphenyl] results in increased expression of ABCC3 mRNA (PMID 29142165)
- CAMK1 protein results in increased susceptibility to 2,2',3,5',6-pentachlorobiphenyl (PMID 22534176)
- CREB1 protein results in increased susceptibility to 2,2',3,5',6-pentachlorobiphenyl (PMID 22534176)
- [Nicotine co-treated with 2,2',3,5',6-pentachlorobiphenyl] results in increased expression of CYP2B1 mRNA (PMID 26463278)
- [Nicotine co-treated with 2,2',3,5',6-pentachlorobiphenyl] results in increased expression of CYP3A2 mRNA (PMID 26463278)
- JUN protein promotes the reaction [Resveratrol inhibits the reaction [2,2',3,5',6-pentachlorobiphenyl results in increased expression of REST mRNA]] (PMID 26307266)
- JUN protein promotes the reaction [Resveratrol inhibits the reaction [2,2',3,5',6-pentachlorobiphenyl results in increased expression of REST protein]] (PMID 26307266)
- JUN protein results in decreased susceptibility to 2,2',3,5',6-pentachlorobiphenyl (PMID 26307266)
- Resveratrol inhibits the reaction [2,2',3,5',6-pentachlorobiphenyl results in decreased expression of JUN protein modified form] (PMID 26307266)
- Sirolimus inhibits the reaction [2,2',3,5',6-pentachlorobiphenyl results in increased phosphorylation of MTOR protein] (PMID 30132043)
- REST protein results in increased susceptibility to 2,2',3,5',6-pentachlorobiphenyl (PMID 26307266)
- Resveratrol inhibits the reaction [2,2',3,5',6-pentachlorobiphenyl results in increased expression of REST mRNA] (PMID 26307266)
- Resveratrol inhibits the reaction [2,2',3,5',6-pentachlorobiphenyl results in increased expression of REST protein] (PMID 26307266)
- SIRT1 protein promotes the reaction [Resveratrol inhibits the reaction [2,2',3,5',6-pentachlorobiphenyl results in increased expression of REST mRNA]] (PMID 26307266)
- SIRT1 protein promotes the reaction [Resveratrol inhibits the reaction [2,2',3,5',6-pentachlorobiphenyl results in increased expression of REST protein]] (PMID 26307266)
- RYR1 protein results in increased susceptibility to 2,2',3,5',6-pentachlorobiphenyl (PMID 22534141)
- RYR2 protein results in increased susceptibility to 2,2',3,5',6-pentachlorobiphenyl (PMID 22534141)
- SIRT1 protein results in decreased susceptibility to 2,2',3,5',6-pentachlorobiphenyl (PMID 26307266)
- [2,5,2',5'-tetrachlorobiphenyl co-treated with 2,2',3,5',6-pentachlorobiphenyl co-treated with 2,4,5,2',5'-pentachlorobiphenyl co-treated with 2,3,3',4',6-pentachlorobiphenyl co-treated with 2,3',4,4',5-pentachlorobiphenyl co-treated with 2,2',3',4,4',5-hexachlorobiphenyl co-treated with 2,4,5,2',4',5'-hexachlorobiphenyl] results in increased expression of SLC7A5 mRNA (PMID 29142165)
- [2,5,2',5'-tetrachlorobiphenyl co-treated with 2,2',3,5',6-pentachlorobiphenyl co-treated with 2,4,5,2',5'-pentachlorobiphenyl co-treated with 2,3,3',4',6-pentachlorobiphenyl co-treated with 2,3',4,4',5-pentachlorobiphenyl co-treated with 2,2',3',4,4',5-hexachlorobiphenyl co-treated with 2,4,5,2',4',5'-hexachlorobiphenyl] results in increased expression of SLCO1A2 mRNA (PMID 29142165)
- WIF1 protein results in decreased susceptibility to 2,2',3,5',6-pentachlorobiphenyl (PMID 22534176)
- FLA 365 inhibits the reaction [2,2',3,5',6-pentachlorobiphenyl results in increased expression of WNT2 mRNA] (PMID 22534176)

Effects on cell and tissue processes:
- 1,1'-diheptyl-4,4'-bipyridinium inhibits the reaction [2,2',3,5',6-pentachlorobiphenyl affects calcium ion homeostasis], in Cerebral Cortex, Microsomes (PMID 30056177)
- 2,2',3,5',6-pentachlorobiphenyl affects calcium ion homeostasis, in Cerebral Cortex, Microsomes (PMID 30056177)
- Heparin inhibits the reaction [2,2',3,5',6-pentachlorobiphenyl affects calcium ion homeostasis], in Cerebral Cortex, Microsomes (PMID 30056177)
- 2,2',3,5',6-pentachlorobiphenyl results in increased calcium ion import, in Cerebellum, Neurons, Cells, Cultured (PMID 26215658)
- 2,2',3,5',6-pentachlorobiphenyl affects cellular calcium ion homeostasis, in Cerebellum, Neurons, Cells, Cultured, Intracellular Space (PMID 26215658)
- 2,2',3,5',6-pentachlorobiphenyl results in decreased cellular metabolic process, in Cerebellum, Neurons, Cells, Cultured (PMID 26215658)
- 2,2',3,5',6-pentachlorobiphenyl results in increased dendrite arborization, in Hippocampus, Neurons, Cells, Cultured (PMID 30132043)
- 4EGI-1 compound inhibits the reaction [2,2',3,5',6-pentachlorobiphenyl results in increased dendrite arborization], in Hippocampus, Neurons, Cells, Cultured (PMID 30132043)
- MTOR protein affects the reaction [2,2',3,5',6-pentachlorobiphenyl results in increased dendrite arborization], in Hippocampus, Neurons, Cells, Cultured (PMID 30132043)
- RICTOR protein affects the reaction [2,2',3,5',6-pentachlorobiphenyl results in increased dendrite arborization], in Hippocampus, Neurons, Cells, Cultured (PMID 30132043)
- RPTOR protein affects the reaction [2,2',3,5',6-pentachlorobiphenyl results in increased dendrite arborization], in Hippocampus, Neurons, Cells, Cultured (PMID 30132043)
- Sirolimus inhibits the reaction [2,2',3,5',6-pentachlorobiphenyl results in increased dendrite arborization], in Hippocampus, Neurons, Cells, Cultured (PMID 30132043)
- Tacrolimus inhibits the reaction [2,2',3,5',6-pentachlorobiphenyl results in increased dendrite arborization], in Hippocampus, Neurons, Cells, Cultured (PMID 30132043)
- 2,2',3,5',6-pentachlorobiphenyl affects dopamine biosynthetic process, in PC12 Cells (PMID 29233657)
- 2,2',3,5',6-pentachlorobiphenyl affects dopamine secretion, in PC12 Cells (PMID 29233657)
- 2,2',3,5',6-pentachlorobiphenyl results in increased positive regulation of neuron death, in Cerebral Cortex, Neurons, Cells, Cultured (PMID 26307266)
- REST protein promotes the reaction [2,2',3,5',6-pentachlorobiphenyl results in increased positive regulation of neuron death], in Cerebral Cortex, Neurons, Cells, Cultured (PMID 26307266)
- Resveratrol inhibits the reaction [2,2',3,5',6-pentachlorobiphenyl results in increased positive regulation of neuron death], in Cerebral Cortex, Neurons, Cells, Cultured (PMID 26307266)
- SIRT1 protein promotes the reaction [Resveratrol inhibits the reaction [2,2',3,5',6-pentachlorobiphenyl results in increased positive regulation of neuron death]], in Cerebral Cortex, Neurons, Cells, Cultured (PMID 26307266)
